7,8-dihydroneopterin triphosphate biosynthesis in Bordetella pertussis (strain Tohama I / ATCC BAA-589 / NCTC 13251)

Class: Cofactor biosynthesis

Sub-pathway: 7,8-dihydroneopterin triphosphate from GTP
Step 1 of 1: GTP cyclohydrolase FolE2, gene folE2 (BP2797), UniProt Q7VV88, EC 3.5.4.16
  GTP + H2O = 7,8-dihydroneopterin 3'-triphosphate + formate + H(+) [RHEA:17473]
  Function: Converts GTP to 7,8-dihydroneopterin triphosphate.
  Evidence for the pathway: by sequence model
